TIMD4 (T-cell immunoglobulin and mucin domain containing 4)
Signalling relations curated in SPIKE. Organism: Homo sapiens.

Downstream: TIMD4 activates (+) HAVCR1 by physical interaction [Meyers 2005, PMID 15793576]
Interacts with: HAVCR1 (IP) [PMID 15793576]